MBD4 (methyl-CpG binding domain protein 4)
Signalling relations curated in SPIKE. Organism: Homo sapiens.

Member of: MBD (family); DNA glycosylases (family)
Interacts with: FADD (IP) [PMID 12702765, 16189514]; CSNK2B (IP) [PMID 14667819, 16713569]; MLH1 (IP) [PMID 16189514]